A KEGG ortholog group

Functional classification:
* KEGG Orthology (KO) > Brite Hierarchies > Protein families: genetic information processing > Ribosome biogenesis
* KEGG Orthology (KO) > Brite Hierarchies > Protein families: genetic information processing > Transfer RNA biogenesis
* Ribosome biogenesis > Prokaryotic type > rRNA modification factors > 23S rRNA modification factors
* Transfer RNA biogenesis > Prokaryotic type > tRNA modification factors > Methyltransferases

Name of this ortholog: RNA methyltransferase, TrmH family
KEGG ortholog K03214
Symbol: yfiF, trmG
EC: 2.1.1.-

Genes in model organisms:
* Escherichia coli K-12 MG1655: yfiF

Cross-references:
* COG: COG0566

References:
* Jiang M et al. Identification of novel Escherichia coli ribosome-associated proteins using isobaric tags and multidimensional protein identification techniques. J Bacteriol 189:3434-44 (2007) doi:10.1128/JB.00090-07
* Tkaczuk KL et al. Structural and evolutionary bioinformatics of the SPOUT superfamily of methyltransferases. BMC Bioinformatics 8:73 (2007) doi:10.1186/1471-2105-8-73
* Varshney U et al. Sequence analysis, expression, and conservation of Escherichia coli uracil DNA glycosylase and its gene (ung). J Biol Chem 263:7776-84 (1988) PMID:2836397
